Kinetic measurements of one enzymatic reaction
Streptococcus pyogenes: streptopain (EC 3.4.22.10), speB (P0C0J0). Source: Autocatalytic processing of the streptococcal cysteine protease zymogen: processing mechanism and characterization of the autoproteolytic cleavage sites (PMID 10429198).
  forward direction; rate law Michaelis-Menten; recombinant; pH 7, 25 °C; kcat 0.042 s^-1, kcat/Km(Benzyloxycarbonyl-val-arg-4-methylcoumarin-7-ylamide) 220 M^-1 s^-1, Km(Benzyloxycarbonyl-val-arg-4-methylcoumarin-7-ylamide) 0.000193 M
  forward direction; rate law Michaelis-Menten; recombinant; pH 7, 25 °C; kcat 0.0027 s^-1, kcat/Km(Benzyloxycarbonyl-val-arg-4-methylcoumarin-7-ylamide) 18 M^-1 s^-1, Km(Benzyloxycarbonyl-val-arg-4-methylcoumarin-7-ylamide) 0.000149 M

Reaction: Benzyloxycarbonyl-val-arg-4-methylcoumarin-7-ylamide + H2O <-> Unknown (SABIO-RK)